One subsystem of iECIAI1_1343, a genome-scale metabolic model of Escherichia coli IAI1: 1 reaction and 1 gene.
The model file names no subsystems; reactions are grouped by the subsystem or pathway that their identifiers have in BiGG, VMH, KEGG or MetaCyc, so a group may be only a fragment of its pathway.

1. 2-Methylacetyl-CoA thiolase, EC 2.3.1.9, 2.3.1.16
   2-Methyl-3-acetoacetyl-CoA + CoA → Acetyl-CoA + Propanoyl-CoA  (cytosol)
   Genes: ECIAI1_1489

Subsystem: Valine, leucine and isoleucine degradation